trans-4-hydroxy-L-prolyl-[protein] (cpd42275) in ModelSEED biochemistry

Formed in:
- O2 + 2-Oxoglutarate + L-prolyl-[protein] <=> CO2 + Succinate + trans-4-hydroxy-L-prolyl-[protein] (rxn55474)
Consumed in:
- UDP-L-arabinofuranose + trans-4-hydroxy-L-prolyl-[protein] <=> UDP + H+ + O-(beta-L-arabinofuranosyl)-trans-4-hydroxy-L-prolyl-[protein] (rxn52810)